Drug group: Polymyxin B
KEGG drug group DG00083

## Class
  Antibacterial
  DG01579  Polypeptide antibiotic

## Members
  D08401  Polymyxin B (INN)
  D01066  Polymyxin B sulfate (USP/INN); Polymixin B sulfate (JP18)  <JP/US>

## Comment
  ATC code: A07AA05 J01XB02 S01AA18 S02AA11 S03AA03
